Sulfoquinovose may be cooperatively degraded to sulfide via isethionate cross-feeding from diverse sulfo-transketolase-pathway-encoding Clostridia species to organosulfur-respiration-encoding Ca
Sulfoquinovose degradation by cow rumen microbiota. Julia Krasenbrink, et al. ISME J. 2026 Jan;20(1). PMC13219744, F4

Sulfoquinovose may be cooperatively degraded to sulfide via isethionate cross-feeding from diverse sulfo-transketolase-pathway-encoding Clostridia species to organosulfur-respiration-encoding Ca. Mailhella species. (A) Cows may ingest sulfoquinovosyl diacylglycerol (SQDG) through hay, grass, and dietary algae supplements. Newly described bacteria from the cow rumen have the capacity for sulfoquinovose (SQ) catabolism. The sulfoquinovosidases YihQ or SqgA initially cleave SQ from sulfoquinovosyl diacylglycerol (SQDG) or sulfoquinovosyl glycerol (SQG). SQ is further catabolized to isethionate by the sulfo-transketolase pathway-encoding rumen species Caproiciproducens ruminis MAG SQrumen1, Caproiciproducens intestini MAG SQrumen2, Neosphaerochaeta fermentans MAG SQrumen3, and Ca. Limivicinius sp900317375 (GCA_900317375). Both Caproiciproducens MAGs additionally encode 6-deoxy-6-sulfofructose transaldolase SftT that produces 3-sulfolactaldehyde (SLA). A Ca. Mailhella species may desulfonate isethionate to acetaldehyde and sulfite by the isethionate sulfite-lyase (IslAB) and/or DHPS sulfite-lyase complexes (HpsGH). Sulfite is used as an electron acceptor for anaerobic respiration via the DsrAB-dissimilatory sulfite reductase system. The figure was created with biorender.com. Coloured dots above enzymes indicate presence and transcription of the respective gene in Caproiciproducens ruminis MAG SQrumen1 and Caproiciproducens intestini MAG SQrumen2 (turquoise), Neosphaerochaeta fermentans MAG SQrumen3 (pink), and Ca. Limivicinus sp900317375 (brown). Functionally equivalent enzymes are grouped under a single name based on the first characterized homolog (e.g. SftI corresponds to SqvD). (B) Gene clusters for SQ degradation via the sulfo-transketolase pathway in Caproiciproducens intestini, Caproiciproducens ruminis, Neosphaerochaeta fermentans and Ca. Limivicinus sp900317375 (GCA_900317375). Genes depicted in white have no assigned function in sulfur metabolism. YihQ and SqgA, sulfoquinovosidase; SftI, SQ isomerase; SqwGH, 6-deoxy-6-sulfofructose transketolase, SqwI, 4-deoxy-4-sulfoerythrose isomerase; SqwF, sulfoacetaldehyde reductase; SqwE, isethionate exporter; IslAB, isethionate sulfite-lyase; HpsGH, DHPS sulfite-lyase; DsrAB, dissimilatory sulfite reductase; AdhE, aldehyde-alcohol dehydrogenase; SmoE, sulfoquinovosyl glycerol transport ATP-binding protein; SftT, 6-deoxy-6-sulfofructose transaldolase; SmoFGH, transporter; SftX, DUF4867. SQ, sulfoquinovose; SF, 6-deoxy-6-sulfofructose; SE, 4-deoxy-4-sulfoerythrose; SEu, 4-deoxy-4-sulfoerythrulose; G3P, glycerol-3-phosphate; X5P, xylulose-5-phosphate; SAA, sulfoacetaldehyde; DHPS, 2,3-dihydroxypropane-1-sulfonate
